(13Z,16Z)-Docosadi-13,16-enoyl-CoA (cpd16448) in ModelSEED biochemistry

formula C43H70N7O17P3S, charge -4, mass 1082.0; SMILES CCCCC/C=C\C/C=C\CCCCCCCCCCCC(=O)SCCNC(=O)CCNC(=O)[C@H](O)C(C)(C)COP(=O)([O-])OP(=O)([O-])OC[C@H]1O[C@@H](n2cnc3c(N)ncnc32)[C@H](O)[C@@H]1OP(=O)([O-])[O-]; InChIKey ZLXWEKYVHIYDIY-HCUKIJCOSA-J

Synonyms: (13Z,16Z)-docosa-13,16-dienoyl-CoA; (13Z,16Z)-docosadienoyl-CoA

KEGG C16645; MetaCyc CPD-21828

Consumed in:
- H2O + (13Z,16Z)-Docosadi-13,16-enoyl-CoA => CoA + H+ + 13,16-Docosadienoic acid (rxn11801, EC 3.1.2.-)
- Cholesterol + (13Z,16Z)-Docosadi-13,16-enoyl-CoA <=> CoA + cholest-5-en-3beta-yl (13Z,16Z-docosadienoate) (rxn59469)